MNXR110000: 4-galactosyl-N-acetylglucosaminide 3-alpha-L-fucosyltransferase

Reaction: GDP + G00084 = nLc8Cer + GDP-L-fucose
Not balanced or not checked.
EC numbers: 2.4.1.-; 2.4.1.152 (4-galactosyl-N-acetylglucosaminide 3-alpha-L-fucosyltransferase); 2.4.1.65 (3-galactosyl-N-acetylglucosaminide 4-alpha-L-fucosyltransferase)

The same reaction in each source database:
- KEGG R06039: GDP-L-fucose + nLc8Cer <=> GDP + G00084
